YNCL0035C (SGD:S000006517)
Organism: Saccharomyces cerevisiae S288C
Type: Gene Ontology causal activity model

Annotated activities:
- YNCL0035C acts in translational elongation [curator inference: PMID 9023104]
- YNCL0035C has triplet codon-amino acid adaptor activity [match to sequence model: PMID 9023104]
Other statements:
- YNCL0035C (located in cytosol) [curator inference: PMID 9023104]